Compound: Asiatic acid
KEGG compound C08617

Properties
Formula: C30H48O5
Exact mass: 488.3502
Mol weight: 488.70

Classification
Lipids > PR  Prenol lipids > PR01 Isoprenoids > PR0106 C30 isoprenoids (triterpenes) > PR010618 Taraxastane, ursane and bauerane triterpenoids
Phytochemical compounds > Terpenoids > Triterpenoids (C30) > Ursanes

Cross-references
CAS: 464-92-6
PubChem: 10810
ChEBI: 2873
KNApSAcK: C00003739
PDB-CCD: 0AS[PDBj]
NIKKAJI: J11.338G
